Relations of Homo sapiens PHLDA1 in PhosphoSitePlus, through Pathway Commons

PHLDA1 has its phosphorylation controlled by AURKA [PMID 21807936].
PHLDA1 has its state changed by AURKA [PMID 11039908, 11369516, 12384558, 17024176, 18597688, 18641796 and 5 more].